Increased SARS-CoV-2 production leads to Viral infection and host-to-host transmission, proliferated
Key event relationship 2498, AOP-Wiki
Upstream event: Increased SARS-CoV-2 production
Downstream event: Viral infection and host-to-host transmission, proliferated

Taxa (evidence): mammals (high)
Life stages: All life stages (high)
Sex: Unspecific (high)

Part of:
- Binding of SARS-CoV-2 to ACE2 leads to viral infection proliferation (AOP 430)

Description:
In the process of SARS-CoV-2 production, the genome is replicated, packaged, and assembled with the structural proteins into virions that are then released from the host cell. The virions can infect nearby cells or be transported to distal organs, or be expelled from the host through coughing, sneezing, or vocalization, or in saliva and bodily waste. The amount of virus expelled from the host is dependent on the viral load produced. The viral load quantity produced in the upstream KE 1847 through the viral hijacking and modifications of host cell resources has been measured or modelled in several studies to determine the downstream terminal KE (1939) response: actual or potential transmission and successful infection of the exposed cell, organ, or new individual host. Transmission at the population level has also been monitored based on contact tracing, or experimental infection and transmission studies, or modelling community spread. Transmission at the ecosystem level has been demonstrated with human-to-animal-to-human transmission.

Evidence collection:
The evidence collection strategy was similar to that for the other key event relationships in this AOP.

Weight of evidence:
Empirical evidence supporting this relationship is described below.

Biological plausibility:
In pathogen evolution it is the nature of the virus to replicate in a host (upstream KE 1847) and take advantage of internal and external transport mechanisms to reach another suitable habitat (downstream KE/AO 1939) to replicate again and result in infection. For this AOP and specifically for this KER, it is helpful to be aware of historical development of disease theory, i.e., the germ theory of disease and Koch’s postulates from the 19th century. Importantly, the first postulate that the microbe must be found in diseased individuals but not those without symptoms, had to be revised when it was realized that some bacteria like those causing cholera and typhoid could be carried by hosts who were asymptomatic (Fredricks and Relman, 1996). Viruses were discovered and were found to only replicate in cells and cannot be grown in pure culture, confounding the second postulate. Therefore, modifications of these disease principles have been applied to viruses (Rivers, 1937), and are basically an attempt at proving causation. Fredricks and Relman (1996) present a review citing several of these important revisions and their application with current technology like sequence-based identification of pathogens to prove the biological plausibility of the causal agent moving from host to host. Interestingly, Fouchier et al. (2003) carry out a proof that Koch’s postulates, as modified by Rivers (1937), are fulfilled for the (first) SARS virus. Numerous studies on SARS-CoV-2 demonstrate both the presence of the viral sequence by PCR (viral load), and the presence of neutralizing antibodies to the virus in upstream cases as considered by Evans’ (1976) proposed ‘‘Elements of Immunological Proof of Causation.’’ These principles go on to cover the downstream event, transmission to a healthy contact, where the antibody to the agent (SARS-CoV-2) is absent prior to the disease and exposure to the agent, the antibody appears during illness, and a downstream contact with no antibodies to the agent is susceptible to infection and disease produced by the agent (Evans, 1976; Fredricks and Relman, 1996). Literature providing empirical evidence of these principles specific to SARS-CoV-2 is provided below.

Empirical evidence:
The causal agent of the COVID-19 disease, SARS-CoV-2, the stressor that is increased within a host’s cells in the upstream event, is also the stressor that infects multiple hosts (proliferates) in the downstream event. Evidence is found not only in many human studies, but also in other mammalian studies. Importantly, Worobey et al. (2022) gathered evidence within and around the Huanan Seafood Wholesale Market in Wuhan, China, with several findings on the origins of the human disease caused by the SARS-CoV-2 virus, including: 1) live animals shown to be susceptible to SARS-CoV-2 were sold at the market in late 2019; 2) the SARS-CoV-2 virus was found in environmental samples taken from the live animal vender locations, indicating viral shedding from the animals occurred; 3) earliest known human cases of the COVID-19 disease (December 2019) were geographically centered around the market, and 4) 66% of the 41 people hospitalized with the disease by January 2, 2020 had direct exposure to the market. Pekar et al. (2022) found only two distinct viral lineages of SARS-CoV-2 before February 2020 which epidemic simulations showed were the result of two or more separate zoonotic transmission events to humans, the first lineage introduced between late October and early December, and the second lineage weeks later. Those infected with the first lineage had direct contact with the Huanan market, and those with the second lineage did not, but lived or stayed near the market during that time period (Pekar et al., 2022). This evidence indicates zoonotic transfer to humans, with spread of the disease from human to human in Wuhan as the epicenter.
In humans, as the pandemic spread, household contact studies and tracking were used to determine viral loads and secondary infections in contacts:
Bhavnani et al. (2022 https://doi.org/10.1186/s12879-022-07663-1) found an association between SARS-CoV-2 viral load in an individual with a case of COVID-19 and the risk of transmission to contacts. Among the 212 primary (index) cases assessed, median viral load was 5.6 (1.8–10.4) log10 RNA copies per mL of saliva, with 70 (19%) of their 365 contacts testing positive after exposure. Of those 70, 36 (51%) were exposed to an index case that was asymptomatic or pre-symptomatic on the day of exposure. Contacts infected increased monotonically with index case viral load, resulting in a significant association between viral load and risk of transmission (RR = 1.27, 95% CI 1.22–1.32).
- Marks et al. (2021 https://doi.org/10.1016/S1473-3099(20)30985-3) conducted a similar study in Catalonia, Spain. Of 282 patients with COVID-19 that had a total of 753 contacts, 17% (125 of 753 contacts) became infected. Infections varied from 12% when the index case viral load was less than 1 × 106 copies per mL to 24% when the index case viral load was 1 × 1010 copies per mL or more. Transmission risk increased for household contacts and by increasing age of the contact. The study results indicated that viral load of index cases was the strongest factor in SARS-CoV-2 transmission.
While it has been documented that humans have passively transmitted SARS-CoV-2 back to other mammals (see KE1939), researchers have also conducted controlled exposure experiments in other mammals in which they inoculated test animals with SARS-CoV-2, measured viral shedding, and confirmed infection in contact animals:
- Freuling et al. (2020) tested raccoon dogs by administering intranasal inoculations to nine naive animals with SARS-CoV-2 2019_nCoV Muc-IMB-1, and introducing 3 naive animals 24 hours after inoculation. Six inoculated and two contact animals became infected based on viral RNA measured by qPCR in nasal, oropharyngeal, and rectal swab samples. SARS-CoV-2 viral RNA was first detected in a contact animal 7 days after contact.
- Palmer et al. (2021) conducted intranasal inoculations of white-tailed deer fawns with SARS-CoV-2, resulting in infection and shedding of infectious virus in nasal secretions. The infected animals were found to transmit the virus to contact deer.
- Martins, et al. (2022) found that white-tailed deer fawns shed infectious virus in nasal and oral secretions up to 5 days after intranasal inoculation with SARS-CoV-2 B.1 lineage, with deer-to-deer transmission occurring on day 3 post-inoculation.
- Cool, et al. 2022 investigated transmission in adult white-tailed deer co-infected with both the SARS-CoV-2 ancestral lineage A and the alpha variant of concern (VOC) B.1.1.7. Presence and transmission of each strain was determined using next-generation sequencing, with the finding that the alpha VOC B.1.1.7 isolate outcompeted ancestral lineage A. They found direct contact transmission and also vertical transmission from doe to fetus.
- Shuai et al. (2020) studied minks and showed that SARS-CoV-2 replicates efficiently in the upper and lower respiratory tracts. To investigate transmission, intranasal inoculations were administered to three animals that were then placed in a separate cages. After 24 hours, three naïve minks were placed in cages adjacent to the virus-inoculated mink without direct contact. Viral RNA was detected in the nasal washes of all three introduced animals after 3-9 days showing that SARS-CoV-2 was transmitted via respiratory droplets.
- Kim et al. (2021) found that SARS-CoV-2 replicated in 6 inoculated ferrets, and was transmitted to all 6 direct contact ferrets and two of 6 indirect contact ferrets, indicating direct contact was more efficient, but airborne transmission also occurred. Airborne transmission likely results in a lower dosage than direct contact.

Uncertainties and inconsistencies:
The main area of uncertainty is in quantifying viral load either by measuring viral RNA by PCR or by isolating the virus in cell culture and determining numbers of plaque forming units (PFU).
A review by Puhach et al. (2022 https://doi.org/10.1038/s41579-022-00822-w) points out several issues affecting quantification:
- Quantitative real-time polymerase chain reaction (RT-PCR) cannot differentiate between replication-competent (infectious) virus and residual (non-infectious) viral RNA.
- RT-PCR cannot determine whether the RNA viral load is increasing or decreasing; peak viral load may have passed or has not yet been reached.
- Analytical sensitivity of measured RT-PCR cycles (Ct values) used to determine RNA copy numbers and limits of detection may vary between the tests and laboratories.
- Site of specimen collection (e.g., nasal or nasopharyngeal swabs or throat samples) can affect viral load measurement.
For cell culture, only live (infectious) viruses are counted, however:
- Quality of the sample affects success of viral culture.
- Loss of infectiousness can occur due to unsuitable storage conditions like high temperatures (requirement for −80 °C) or repeated freeze–thaw cycles.
- Cell lines used for isolation can show a high variability between laboratories.
- Culture medium or additives such as fetal bovine serum and antibiotics may affect success of viral culture.
- Infectious virus determined using Vero E6 cells might overestimate transmission risks in vivo.

Known modulating factors:
Vaccination causes the production of antibodies in the host that can quickly mobilize to attack the invading virus, ultimately inhibiting viral replication and transmission. Pfizer-BioNTech (BNT162b2) vaccine using mRNA technology to deliver the viral spike protein sequence and other vaccines reduced index-to-secondary patient transmission (Eyre et al., 2022). Braeye et al. (2023) in a 2020-21 Belgian contact tracing study showed vaccine effectiveness against transmission (VET) for BNT162b2 for primary vaccination at 96% against Alpha, 87% against Delta and 31% against Omicron. Mentzer et al. (2023) found that certain human leukocyte antigen (HLA) gene alleles are associated with COVID-19 breakthrough infection in vaccinated individuals.
It is known that per- and poly-fluorinated alkyl substances (PFAS), air pollutants, and other environmental chemicals are implicated in SARS-CoV-2 susceptibility and COVID-19 disease severity (Marques et al., 2022; Nielsen et al., 2021; Xu et al., 2021). However, it is currently unknown whether or how the mechanisms of action are related to transmission risk.
The drug Remdesivir (GS-5734) is a small molecule adenosine analogue that binds to the viral RNA-dependent RNA polymerase and inhibits viral replication by incorporating into the nascent viral RNA chain causing pre-mature termination (Warren et al., 2016 10.1038/nature17180). Wang et al. (2020 10.1038/s41422-020-0282-0) found remdesivir to inhibit viral yield in cell culture by more than 90%. However, Williamson et al. (2020 https://doi.org/10.1038/s41586-020-2423-5) report that in rhesus macaques, remdesivir treatment did not reduce virus shedding from the upper respiratory tract but prevented disease progression to pneumonia.

Quantitative understanding:
Data is available for a quantitative understanding between the upstream SARS-CoV-2 production increased and the downstream host-to-host transmission proliferation key events in this KER, epitomized by the computation of the basic reproduction number (R0). The R0 is the number of secondary cases from each index case in a population, assuming no immunization, and is a fundamental epidemiological metric used as an indicator of the contagiousness or transmissibility of infectious agents in populations (Delamater et al., 2019 https://doi.org/10.3201/eid2501.171901). Interpretation of an R0 > 1 is that the virus is spreading exponentially, and if R0 < 1, the number becoming infected is decreasing. Time interval is important in the calculation; the R0 at a given time during an epidemic is called Rt or Re (effective reproduction number). The R0 varies due to viral load, regional social factors, and differences in underlying health and numbers of contacts of individuals (Karimizadeh et al., 2023).
A review and comparison of the original Wuhan strain of SARS-CoV-2 and the first SARS virus indicated that SARS-CoV-2 had higher R0 values than SARS, with SARS-CoV-2 R0 averaging 3.28 (median 2.79), exceeding WHO estimates of 1.4-2.5 (Liu et al., 2020 10.1093/jtm/taaa021). A comparison of R0 values for several variants worldwide found the highest values for Alpha (1.22), Beta (1.19), Gamma (1.21), Delta (1.38) and Omicron (1.90) from Japan, Belgium, the United States, France and South Africa, respectively (Manathunga et al., 2023 https://doi.org/10.1186/s12985-023-02018-x). A recent review cites several studies in which R0 has been calculated by various means, for the original and SARS-CoV-2 variants, in several countries (Karimizadeh et al., 2023 10.1186/s40001-023-01047-0). As an example, an Iranian study used four different models to calculate R0 for two COVID-19 variants (Sheikhi et al. 2022 https://doi.org/10.1371/journal.pone.0265489). Results for the Exponential Growth Rate (EGR), Maximum Likelihood (ML), Sequential Bayesian (SB), and time-dependent susceptible, infectious, and recovered or removed (SIR) models for the Alpha variant were 0.9999 (95% Confidence Interval [CI]: 0.9994-1), 1.046 (95% CI: 1.044-1.049), 1.06 (95% CI: 1.03-1.08), and 2.79 (95% CI: 2.77-2.81), respectively, for March10-June 10, 2021. However, during the exponential growth period for Alpha in Iran of April 3-9, the R0 of the respective models were 2.26 (95% CI: 2.04-2.49), 2.64 (95% CI: 2.58-2.7), 11.38 (95% CI: 11.28-11.48), and 12.13 (95% CI: 12.12-12.14). For the Delta variant exponential growth period from July 3-8, 2021 R0 calculated for the respective models were 3 (95% CI: 2.34-3.66), 3.1 (95% CI: 3.02-3.17), 12 (95% CI: 11.89-12.12), and 23.3 (95% CI: 23.19-23.41), with the interval of June 22-September 22, 2021 R0 close to 1, similar to the longer interval for the Alpha variant (Sheikhi et al. 2022).
To determine the specific dose in the index case required to infect a secondary host, viral loads have been measured by using qRT-PCR to enumerate viral RNA genomes (Bhavnani et al., 2022; Marks et al., 2021) and by determining the number of infectious units in tissue culture. Such empirically determined dose-response parameters have been used in models that incorporate dynamics of the exposure pathways, such as airborne transmission (the link between viral production in the index case and infection in the contact case), as discussed below.

Feedback loops:
Multilevel feedback mechanisms have been suggested regarding behaviors such as social distancing and how they influence SARS-CoV-2 mutational adaptations geospatially (Barrett et al., 2022 https://doi.org/10.1089/cmb.2020.0343). A transfer entropy (TE) framework was used to illustrate the feedback between macrolevel dynamics of socio-behavioral measures and microlevel mutational composition of the viral population. For example, A23404G leading to the D614G mutation in the viral spike protein significantly increases the viral load in patients, in turn increasing transmission rates. Differences in culture, policy, and the severity of infections resulted in distinct selective pressures on the virus in different geospatial blocks, producing different mutational signals for human populations in California versus New York versus Washington, suggesting a feedback loop connecting socio-behavioral patterns with mutational signatures. Additionally, the framework shows adaptability of the virus based on a noncoding mutation G29540A, highly localized in NY (> 95%), and extended incubation periods in China possibly due to the pressure imposed by drastic social distancing measures (Barrett et al., 2022).
Bradley et al. (2020 https://doi.org/10.1016/j.eclinm.2020.100325) use a systems approach with causal loop diagrams as tools to also illustrate the dynamics of a societal response to the threat of COVID-19. They propose CLDs that include numbers of infectious and susceptible people in feedback loops with policies that influence risk of transmission and transmission events.
Wanelik et al. (2023 https://doi.org/10.1016/j.isci.2023.106618) focus on “superspreaders”, i.e., individuals who are capable of infecting more than the average number of secondary contacts, who, evidence suggests, may be more likely to become superspreaders themselves. They used a generic model with hypothetical parameters to show that this positive feedback loop had effects on the herd immunity threshold, basic reproduction number (R0), the peak prevalence of superspreaders, and the final epidemic size.

Taxonomic applicability:
Taxonomic
Because this KER describes a relationship within the SARS-CoV-2 infection and transmission process, the domain of susceptible species is the same for AOP 430 as a whole: humans and a broad range of mammals.
Sex and Age
Age was indicated as a factor in tendency to become infected (Marks et al., 2021); another study found no statistically significant difference in viral loads between age groups or sex (Carrouel et al., https://doi.org/10.3389/fmicb.2021.786042).